Levomethadyl acetate hydrochloride (USAN)
KEGG drug D00840
Also called: Orlaam (TN)

Properties:
Formula: C23H31NO2. HCl
Exact mass: 389.2122
Mol weight: 389.9587

Efficacy:
Analgesic (narcotic), Opioid receptor agonist

Targets:
OPRM1

Pathways of the targets:
Neuroactive ligand-receptor interaction (hsa04080)

Metabolism:
Enzyme: CYP3A4

Class:
Neuropsychiatric agent
DG01564  Opioid receptor agonist
DG01563  mu-Opioid receptor agonist
Analgesic
DG01984  Opioid analgesics
Metabolizing enzyme substrate
DG01633  CYP3A/CYP3A4 substrate
DG02913  CYP3A4 substrate

Classification:
Anatomical Therapeutic Chemical (ATC) classification > N NERVOUS SYSTEM > N07 OTHER NERVOUS SYSTEM DRUGS > N07B DRUGS USED IN ADDICTIVE DISORDERS > N07BC Drugs used in opioid dependence > N07BC03 Levacetylmethadol
Drug groups > Neuropsychiatric agent > DG01564  Opioid receptor agonist > DG01563  mu-Opioid receptor agonist > DG01000  Levacetylmethadol
Drug groups > Analgesic > DG01984  Opioid analgesics > DG01000  Levacetylmethadol
Drug groups > Metabolizing enzyme substrate > DG01633  CYP3A/CYP3A4 substrate > DG02913  CYP3A4 substrate > DG01000  Levacetylmethadol
Target-based classification of drugs > G Protein-coupled receptors > Rhodopsin family > Opioid > OPRM1
Drug metabolizing enzymes and transporters [br08309.html] > Drug metabolizing enzymes

Comment:
ATC code: N07BC03
Chemical structure group: DG01000

Cross-references:
CAS: 43033-72-3
PubChem: 7847905
ChEBI: 6442
LigandBox: D00840
